Organism: Homo sapiens
Source: CORUM
Cell line: HEK-293T cells
Purification: bioluminescence resonance energy transfer
Reference: PMID 19758998

Subunits (2):
- CCR5 (C-C motif chemokine receptor 5): C-C chemokine receptor type 5
- CCR2 (C-C motif chemokine receptor 2): C-C chemokine receptor type 2

Complex: CCR2-CCR5 complex
The study shows that in the chemokine response, heterodimerization is permitted between given receptor pairs, specifically between CCR2 and CCR5. This has functional consequences, as the CCR2 and CCR5 ligands monocyte chemotactic protein-1 (MCP-1) and RANTES (regulated upon activation, normal T cell-expressed and secreted) cooperate to trigger calcium responses at concentrations 10- to 100-fold lower than the threshold for either chemokine alone. Heterodimerization results in recruitment of each receptor-associated signaling complex, but also recruits dissimilar signaling path ways such as G(q/11) association, and delays activation of phosphatidyl inositol 3-kinase (PMID: 11350939).
Functions: chemotaxis; G protein-coupled receptor signaling pathway; chemokine-mediated signaling pathway
Disease: CCR2 and CCR5 modulate functions of monocytes/macro- phages and Th1 cells as well as nonimmune cells and are both involved in the pathogenesis of animal models of rheumatoid arthritis (RA), Crohn’s disease (CD), transplant rejection, atherosclerosis, and accelerated intimal hyperplasia (AIH) (PMID: 20360402).
